Automatic matches of the figure's words to Homo sapiens gene names (unchecked): SMAD2, SMAD3, SMAD7, SMAD4

Caption: A schematic diagram of AGE-induced CTGF expression is shown. Engagement of RAGE by AGEs activates Smad signaling via both the ERK/p38 MAPK-Smad signaling cross-talk pathway (TGF-β–independent pathway) and the classic TGF-β signaling pathway (TGF-β–dependent pathway) to induce CTGF expression.
Paper: Advanced Glycation End-Products Induce Tubular CTGF via TGF-β–Independent Smad3 Signaling. Arthur C.K. Chung, et al. J Am Soc Nephrol. 2010 Feb;21(2):249-260. PMC2834552, Figure 11
Pathway figure: Schematic diagram of AGE-induced CTGF expression is shown
